# phosphoglycerate kinase (GTP)
EC 2.7.2.10
Class: Transferases > Transferring phosphorus-containing groups > Phosphotransferases with a carboxy group as acceptor
Systematic name: GTP:3-phospho-D-glycerate 1-phosphotransferase

## Reaction
GTP + 3-phospho-D-glycerate = GDP + 3-phospho-D-glyceroyl phosphate

## Reactions in KEGG
GTP + 3-Phospho-D-glycerate <=> GDP + 3-Phospho-D-glyceroyl phosphate (R01517)

## Substrates
GTP; 3-phospho-D-glycerate

## Products
GDP; 3-phospho-D-glyceroyl phosphate

## History
EC 2.7.2.10 created 1976

## References
Reeves RE and South DJ. Phosphoglycerate kinase (GTP). An enzyme from Entamoeba histolytica selective for guanine nucleotides. Biochem Biophys Res Commun 58:1053-7 (1974) PMID:4365563
